A glycan

Properties:
* Mass: 1387.3 (Cer)
* Composition: (Gal)2 (GalNAc)3 (Glc)1 (Neu5Ac)1 (Cer)1

The glycan described above: (Gal)2 (GalNAc)3 (Glc)1 (Neu5Ac)1 (Cer)1
KEGG glycan G04613

Cross-references:
* CCSD
* GlyTouCan: G95493MF
* JCGGDB: JCGG-STR000626
